Reaction: IDH1 + 5-[(5-Oxo-2-thioxoimidazolidin-4-ylidene)methyl]pyridin-2-one <-> Enzyme-inhibitor complex (SABIO-RK)